Possible Homo sapiens genes, matched automatically to the figure's text: BCL2, EIF2AK3, CREB3L2, MAPK3, MAPK1, RPS6KA4, RPS6KA1, RPS6KA6, CREB5, CREB3, ATF1, CREB3L3, OPN1LW, CREB3L1, RPS6KA5, ATF2, RPS6KB2, BDNF, RPS6KA3, CREB3L4, RPS6KA2, RPS6KB1, CREB1, CREM

Caption: 6-OHDA treatment results in cytoplasmic accumulation of pCREB accompanied by repression of CRE-mediated transcription and decreased expression of BDNF and Bcl-2. Previous studies have also demonstrated accumulation of pERK and pRSK in the cytoplasm of 6-OHDA-injured cells and human Parkinson disease neurons (), suggesting a deficit in nuclear localization of activated signaling proteins. Administration of cAMP bypasses the effects of 6-OHDA on CRE-mediated transcription, conferring significant protection if administered prior to the initiation of cell lysis. Interestingly, other studies have shown that inhibition of nuclear import blocks CRE activation elicited by the ERK-RSK pathway, but cAMP-PKA-mediated CRE activation occurs independently of active nuclear import (, ). Given increasing reports of signaling proteins and transcription factors accumulating in the cytoplasm of degenerating neurons (, ), strategies to bypass potential translocation deficits may prove promising.
Paper: Functional Repression of cAMP Response Element in 6-Hydroxydopamine-treated Neuronal Cells. Elisabeth M. Chalovich, et al. J Biol Chem. ;281(26):17870-17881. PMC1876691, FIGURE 11
Pathway figure: Functional Repression of cAMP Response Element in 6-Hydroxydopamine-treated Neuronal Cells
